SMYD3 (Homo sapiens): relations recorded in Comparative Toxicogenomics Database
Pathway Commons computed the links between genes from records about chemicals. Many just mean that two genes share a chemical or a treatment in the cited papers.

SMYD3 has its expression controlled by INS [PMID 28628672].
SMYD3 is affected by 17beta-estradiol [PMID 20660070, 32030086]; 2-methylcholine [PMID 21179406]; 2-palmitoylglycerol [PMID 37199045]; 3-isobutyl-1-methyl-7H-xanthine [PMID 28628672]; 3-methylcholanthrene [PMID 22100608]; 4,4'-sulfonyldiphenol [PMID 31601247]; 5-aza-2'-deoxycytidine [PMID 23300844]; Arsenic [PMID 25304211]; Arsenic Trioxide [PMID 22521957]; MeIQx [PMID 22100608]; N-Nitrosopyrrolidine [PMID 32234424]; O-methyleugenol [PMID 32234424]; PhIP [PMID 22100608]; Resveratrol [PMID 23557933]; aflatoxin B1 [PMID 19770486, 20106945, 21641981, 22100608, 27153756, 30157460 and 2 more]; all-trans-retinoic acid [PMID 21934132, 33167477]; aristolochic acid A [PMID 33212167]; benzo[a]pyrene [PMID 19770486, 20064835, 20106945, 21632981, 21715664, 22100608 and 6 more]; benzo[a]pyrene diol epoxide I [PMID 26238291]; berberine [PMID 27311644]; bis(2-chloroethyl) sulfide [PMID 25102026, 26392148]; bisphenol A [PMID 22576693, 30816183, 32030086, 32528016, 34947998]; cisplatin [PMID 19561079, 22023808, 23300844, 25270620, 27392435, 27594783]; cobalt dichloride [PMID 19376846]; cyclosporin A [PMID 25562108].
SMYD3 is affected by dexamethasone [PMID 28628672]; dicrotophos [PMID 28302478]; doxorubicin [PMID 29803840]; entinostat [PMID 27188386]; ethyl methanesulfonate [PMID 23649840]; formaldehyde [PMID 23649840]; fulvestrant [PMID 31601247]; indometacin [PMID 28628672]; isotretinoin [PMID 20436886]; ivermectin [PMID 32959892]; methyl methanesulfonate [PMID 22100608, 23649840]; methylmercury chloride [PMID 28001369]; nickel sulfate [PMID 22714537]; progesterone [PMID 20660070, 21795739]; quercetin [PMID 21632981]; sodium arsenite [PMID 28589171]; sunitinib [PMID 31533062]; temozolomide [PMID 31758290]; valproic acid [PMID 17963808, 23179753, 25979313, 27188386, 29154799].